SynGO synapse annotation of Nptn
Organism: Rattus norvegicus
Type: Gene Ontology causal activity model
Rationale: >5fold-enriched in docked SV fraction (fig. 5), 1.5fold enriched in glutamatergic synapses MS analysis after immunoisolation of synaptophysin (clone 7.2), VGLUT1 or VGAT positive synaptosomes 18/01/2017 Pim/Frank+Gundelfinger lab - Important is that NP is 6x enriched in purified active zone compared to purified SVs. This means that NP is most likely localized in the active zone membrane. Note that NP is also found in SV membrane (Takamori et al. paper PMID:17110340). - NP has TM domain. Experimental description: Results: "To isolate docking complexes from **rat brain**, we first prepared synaptosomes and subjected them to limited proteolysis to dissociate pre- and postsynaptic membranes (Figure 1A)."
Gene products: Nptn

Annotated activities:
1. activity of Nptn [cell fractionation, immunodetection assay, mass spectrometry: PMID 23622064]
   occurs in: presynaptic active zone membrane (part of glutamatergic synapse (part of brain)) [PMID 23622064]
2. activity of Nptn [cell fractionation, immunodetection assay, mass spectrometry: PMID 23622064]
   occurs in: presynaptic active zone membrane (part of GABA-ergic synapse (part of brain)) [PMID 23622064]